DUMP biosynthesis in Acidovorax sp. (strain JS42)

Class: Pyrimidine metabolism

Sub-pathway: dUMP from dCTP (dUTP route)
Step 1 of 2: dCTP deaminase, gene dcd (Ajs_1130), UniProt A1W538, EC 3.5.4.13
  dCTP + H2O + H(+) = dUTP + NH4(+) [RHEA:22680]
  Evidence for the pathway: by sequence model
